Aliphatic-Alpha-Omega-Diamines (cpd22325) in ModelSEED biochemistry

Synonyms: aliphatic alpha,omega-diamine; alpha,omega-diamine; an aliphatic alpha,omega-diamine; an alpha,omega-diamine

MetaCyc Aliphatic-Alpha-Omega-Diamines

Consumed in:
- Acetyl-CoA + Aliphatic-Alpha-Omega-Diamines <=> CoA + H+ + Aliphatic-N-Acetyl-Diamines (rxn19472, EC 2.3.1.57)
- 2-Oxoglutarate + Aliphatic-Alpha-Omega-Diamines <=> L-Glutamate + Aliphatic-Omega-Amino-Aldehydes (rxn19473, EC 2.6.1.29)